L-methionine biosynthesis via salvage pathway in Lodderomyces elongisporus (strain ATCC 11503 / CBS 2605 / JCM 1781 / NBRC 1676 / NRRL YB-4239) (Yeast) (Saccharomyces elongisporus)

Class: Amino-acid biosynthesis

Sub-pathway: L-methionine from S-methyl-5-thio-alpha-D-ribose 1-phosphate
Step 1 of 6: Methylthioribose-1-phosphate isomerase, gene MRI1, UniProt A5DUX4, EC 5.3.1.23
  5-(methylsulfanyl)-alpha-D-ribose 1-phosphate = 5-(methylsulfanyl)-D-ribulose 1-phosphate [RHEA:19989]
  Location: Cytoplasm. Nucleus
  Evidence for the pathway: by sequence model
Step 2 of 6: Methylthioribulose-1-phosphate dehydratase, gene MDE1, UniProt A5E3E3, EC 4.2.1.109
  5-(methylsulfanyl)-D-ribulose 1-phosphate = 5-methylsulfanyl-2,3-dioxopentyl phosphate + H2O [RHEA:15549]
  Cofactors: Zn(2+)
  Location: Cytoplasm
  Evidence for the pathway: by sequence model
Step 3 of 6: Enolase-phosphatase E1, gene UTR4, UniProt A5DUA7, EC 3.1.3.77
  5-methylsulfanyl-2,3-dioxopentyl phosphate + H2O = 1,2-dihydroxy-5-(methylsulfanyl)pent-1-en-3-one + phosphate [RHEA:21700]
  Cofactors: Mg(2+)
  Location: Cytoplasm. Nucleus
  Evidence for the pathway: by sequence model
Step 4 of 6: Enolase-phosphatase E1, gene UTR4, UniProt A5DUA7, EC 3.1.3.77
  5-methylsulfanyl-2,3-dioxopentyl phosphate + H2O = 1,2-dihydroxy-5-(methylsulfanyl)pent-1-en-3-one + phosphate [RHEA:21700]
  Cofactors: Mg(2+)
  Location: Cytoplasm. Nucleus
  Evidence for the pathway: by sequence model
